AMP biosynthesis via de novo pathway in Chromohalobacter israelensis (strain ATCC BAA-138 / DSM 3043 / CIP 106854 / NCIMB 13768 / 1H11) (Chromohalobacter salexigens)

Class: Purine metabolism

Sub-pathway: AMP from IMP
Step 1 of 2: Adenylosuccinate synthetase, gene purA (Csal_1282), UniProt Q1QY21, EC 6.3.4.4
  IMP + L-aspartate + GTP = N(6)-(1,2-dicarboxyethyl)-AMP + GDP + phosphate + 2 H(+) [RHEA:15753]
  Cofactors: Mg(2+)
  Location: Cytoplasm
  Function: Plays an important role in the de novo pathway of purine nucleotide biosynthesis. Catalyzes the first committed step in the biosynthesis of AMP from IMP.
  Evidence for the pathway: by sequence model
